Abnormality, dendritic spine morphology leads to Synaptic dysfunction
Key event relationship 3301, AOP-Wiki
Upstream event: Abnormality, dendritic spine morphology
Downstream event: Synaptic dysfunction

Taxa (evidence): human, mouse, rat (high), human (high), rat (high)
Life stages: During brain development, adulthood and aging (high)
Sex: Mixed

Part of:
- Binding of chemicals to ionotropic glutamate receptors leads to impairment of learning and memory via loss of drebrin from dendritic spines of neurons (AOP 475)

Description:
Activity-dependent plasticity of synaptic structure and function is closely regulated by F-actin dynamics within dendritic spines (Matus, 1999, 2000). Dendritic spines are small, actin-rich protrusions extending from neuronal dendrites. They constitute the postsynaptic compartment of most excitatory synapses and serve as major sites for information processing and storage in the brain. Structural changes in dendritic spine morphology, such as alterations in spine shape and size, correlate strongly with the strength of excitatory synaptic connections. These morphological modifications critically depend on remodeling processes within the underlying actin cytoskeleton (Hotulainen et al., 2010). The formation, maintenance, and modulation of dendritic spines are primarily governed by the dynamics of filamentous actin (F-actin), which is tightly regulated through interactions with various actin-binding proteins (ABPs) and postsynaptic signaling molecules (Borovac et al., 2018). Consequently, abnormalities in dendritic spine structure arising from disrupted actin dynamics can lead directly to synaptic dysfunction.

Evidence collection:
PubMed　
key words: Actin in dendritic spines; morphological abnormality of dendritic spines and synaptic dysfunction

Weight of evidence:
Chemicals that disrupt the dynamics of the actin cytoskeleton affect synaptic plasticity in a dose-dependent manner.
Cytochalasin D, cytochalasin B, and latrunculin A all impaired the maintenance of LTP induced by brief high-frequency stimulation. (Krucker T et al. 2000)
Latrunculin A: Inhibition of actin polymerization with latrunculin A impaired late phase of LTP without affecting the initial amplitude and early maintenance of LTP. These observations suggest that mechanisms regulating the spine actin cytoskeleton contribute to the persistence of LTP. (Fukazawa et al. 2003)

Biological plausibility:
high

Time scale:
minites

References:
Borovac J, Bosch M, Okamoto K. Regulation of actin dynamics during structural plasticity of dendritic spines: Signaling messengers and actin-binding proteins. Mol Cell Neurosci. 2018 Sep;91:122-130. doi: 10.1016/j.mcn.2018.07.001. Epub 2018 Jul 9. PMID: 30004015.
Matus A. Postsynaptic actin and neuronal plasticity. Curr Opin Neurobiol. 1999 Oct;9(5):561-5. doi: 10.1016/S0959-4388(99)00018-5. PMID: 10508747.
Matus A. Actin-based plasticity in dendritic spines. Science. 2000 Oct 27;290(5492):754-8. doi: 10.1126/science.290.5492.754. PMID: 11052932.
Hotulainen P, Hoogenraad CC. Actin in dendritic spines: connecting dynamics to function. J Cell Biol. 2010 May 17;189(4):619-29. doi: 10.1083/jcb.201003008. Epub 2010 May 10. PMID: 20457765; PMCID: PMC2872912.
Krucker T, Siggins GR, Halpain S. Dynamic actin filaments are required for stable long-term potentiation (LTP) in area CA1 of the hippocampus. Proc Natl Acad Sci U S A. 2000 Jun 6;97(12):6856-61. doi: 10.1073/pnas.100139797. PMID: 10823894; PMCID: PMC18765.
Fukazawa Y, Saitoh Y, Ozawa F, Ohta Y, Mizuno K, Inokuchi K. Hippocampal LTP is accompanied by enhanced F-actin content within the dendritic spine that is essential for late LTP maintenance in vivo. Neuron. 2003 May 8;38(3):447-60. doi: 10.1016/s0896-6273(03)00206-x. PMID: 12741991.